References for The Endoplasmic Reticulum/Golgi ATP/ADP or AMP Antiport Transporters (ATP-T) Family (TC 9.C.5)

Liu, C.J., Y.C. Miao, and K.W. Zhang. (2011). Sequestration and transport of lignin monomeric precursors. Molecules 16: 710-727.
Miao, Y.C. and C.J. Liu. (2010). ATP-binding cassette-like transporters are involved in the transport of lignin precursors across plasma and vacuolar membranes. Proc. Natl. Acad. Sci. USA 107: 22728-22733.